Reaction: H2O + 1-(4-Amino-2-methylpyrimid-5-ylmethyl)-3-(beta-hydroxyethyl)-2-methylpyridinium bromide <-> NH3 + 1-(4-Hydroxy-2-methylpyrimid-5-ylmethyl)-3-(beta-hydroxyethyl)-2-methylpyridinium bromide (SABIO-RK)
Pathways: Nitrogen metabolism
KEGG Reaction: R04641